Transcription factor: IRF5 (interferon regulatory factor 5)
Organism: Homo sapiens
Source: CollecTRI
Content: signed transcription factor to target gene interactions collected from curated and text-mined resources

Activated targets (29):
- CCL1 (C-C motif chemokine ligand 1): ExTRI, GEREDB; PMID 12138184
- CCL19 (C-C motif chemokine ligand 19): CytReg; PMID 17182562
- CCL2 (C-C motif chemokine ligand 2): ExTRI, GEREDB; PMID 12138184, 20483755
- CCL4 (C-C motif chemokine ligand 4): GEREDB; PMID 12138184
- CCL5 (C-C motif chemokine ligand 5): CytReg, ExTRI, GEREDB; PMID 12138184, 18332133, 20483755
- CDKN1A (cyclin dependent kinase inhibitor 1A): ExTRI, NTNU curated; PMID 19129183, 21133648, 22507190
- CXCL10 (C-X-C motif chemokine ligand 10): CytReg; PMID 12138184
- CXCL8 (C-X-C motif chemokine ligand 8): CytReg, GEREDB; PMID 12138184, 18332133
- IFNA1 (interferon alpha 1): CytReg, ExTRI, GOA, TRRUST; PMID 11303025, 12138184, 12600985, 15805103, 17301153, 18824541, 20935208, 21133648
- IFNA10 (interferon alpha 10): CytReg; PMID 12138184
- IFNA14 (interferon alpha 14): CytReg; PMID 11303025, 12138184
- IFNA17 (interferon alpha 17): CytReg; PMID 12138184
- IFNA2 (interferon alpha 2): CytReg; PMID 11303025, 12138184
- IFNA21 (interferon alpha 21): CytReg; PMID 12138184
- IFNA4 (interferon alpha 4): CytReg; PMID 12138184, 18332133, 18824541
- IFNA5 (interferon alpha 5): CytReg; PMID 12138184
- IFNA8 (interferon alpha 8): CytReg; PMID 12138184
- IFNG (interferon gamma): ExTRI (sign from the factor's usual mode); PMID 16824573
- IL12A (interleukin 12A): CytReg, ExTRI; PMID 16824573, 19164128
- IL1B (interleukin 1 beta): CytReg, SIGNOR; PMID 21240265, 25565375, 26315890
- IRF4 (interferon regulatory factor 4): ExTRI (sign from the factor's usual mode); PMID 22535200
- IRF5 (interferon regulatory factor 5): ExTRI (sign from the factor's usual mode); PMID 21454650
- IRF8 (interferon regulatory factor 8): ExTRI (sign from the factor's usual mode); PMID 22535200
- NOS2 (nitric oxide synthase 2): ExTRI (sign from the factor's usual mode); PMID 21253574
- PRDM1 (PR/SET domain 1): ExTRI, NTNU curated; PMID 20176957
- PTPN22 (protein tyrosine phosphatase non-receptor type 22): GEREDB (sign from the factor's usual mode); PMID 17158136
- SPP1 (secreted phosphoprotein 1): ExTRI (sign from the factor's usual mode); PMID 24706909
- TNF (tumor necrosis factor): CytReg, GEREDB, IntAct, SIGNOR, TRRUST; PMID 15665823, 18332133, 20237317, 20935208, 21240265
- TRIM63 (tripartite motif containing 63): ExTRI (sign from the factor's usual mode); PMID 22053985

Repressed targets (8):
- CCL3 (C-C motif chemokine ligand 3): CytReg, ExTRI; PMID 12138184, 20483755
- IFNB1 (interferon beta 1): CytReg, ExTRI, GEREDB; PMID 11303025, 18332133, 18824541, 19129183
- IKZF1 (IKAROS family zinc finger 1): ExTRI, NTNU curated; PMID 22535200
- IL10 (interleukin 10): ExTRI, SIGNOR; PMID 21240265, 22025054, 24453413
- IL12B (interleukin 12B): CytReg, ExTRI, GEREDB, GOA; PMID 15665823, 16824573, 19430534, 22412986, 22610141, 24532789
- IL6 (interleukin 6): CytReg, GEREDB; PMID 15665823, 18332133, 19430534, 20935208, 25565375
- PDLIM7 (PDZ and LIM domain 7): ExTRI, TRRUST; PMID 16140744
- TNFSF10 (TNF superfamily member 10): CytReg; PMID 19028697
